MNXR174197: ATP:myosin-heavy-chain O-phosphotransferase

Reaction: ATP + Myosin-heavy-chains = ADP + Myosin-heavy-chain-phosphates
Not balanced or not checked.
Compounds:
- ATP (MNXM3; chebi:30616), C10H12N5O13P3, charge -4, SMILES NC1=NC=NC2=C1N=CN2[C@@H]1O[C@H](COP(=O)([O-])OP(=O)([O-])OP(=O)([O-])[O-])[C@@H](O)[C@H]1O
- Myosin-heavy-chains (MNXM570961; seedM:cpd27550)
- ADP (MNXM40333; chebi:456216), C10H12N5O10P2, charge -3, SMILES NC1=NC=NC2=C1N=CN2[C@@H]1O[C@H](COP(=O)([O-])OP(=O)([O-])[O-])[C@@H](O)[C@H]1O
- Myosin-heavy-chain-phosphates (MNXM570960; seedM:cpd27549)
EC numbers: 2.7.11.7 ([myosin heavy-chain] kinase)

The same reaction in each source database:
- ModelSEED rxn17694 (ATP:myosin-heavy-chain O-phosphotransferase; 2.7.11.7-RXN.c; ATP:[myosin heavy-chain] O-phosphotransferase; MHCK; MIHC kinase; STK6; [myosin-heavy-chain] kinase; calmodulin-dependent myosin heavy chain kinase; myosin I heavy-chain kinase; myosin II heavy-chain kinase; myosin heavy chain kinase; myosin heavy chain kinase A; myosin-heavy-chain kinase): ATP + Myosin-heavy-chains = ADP + Myosin-heavy-chain-phosphates
